Reaction: L-Serine + Phosphatidylcholine <-> Choline + Phosphatidylserine (SABIO-RK)
Pathways: Glycerophospholipid metabolism; Metabolic pathways
KEGG Reaction: R07377